Category: Receptor-like protein tyrosine phosphatases (RPTPs)
Organism: Homo sapiens
Source: HPMR, mainclass

Members (15):
1. PTPRA, PTPRD, PTPRE, PTPRF, PTPRG, PTPRH, PTPRJ, PTPRK, PTPRM, PTPRN2, PTPRO, PTPRS, PTPRT, PTPRU, PTPRZ1